Relations of Homo sapiens KLK13 in Comparative Toxicogenomics Database, through Pathway Commons

KLK13 is affected by 2,3,7,8-tetrachlorodibenzodioxine [PMID 23152189]; 3-Hydroxybenzo[a]pyrene [PMID 30753342]; Lactic Acid [PMID 30851411]; aflatoxin B1 [PMID 27153756]; all-trans-retinoic acid [PMID 16249480]; benzo[a]pyrene [PMID 27901495]; cadmium atom [PMID 35301059]; calcitriol [PMID 16002434]; formaldehyde [PMID 27664576]; lead(0) [PMID 19921347]; nickel atom [PMID 25583101]; testosterone undecanoate [PMID 19074003].